Organism: Homo sapiens
Source: DisGeNet, disease

Members (25):
ABCG5, ACE, APOB, APOE, CCDC92, CD36, CX3CR1, DNAH11, ESR2, HNF1A, IRS1, KALRN, LDLR, LPA, MACO1, MIR17HG, MMP3, MRAS, MTHFR, PLA2G7, PLAU, PON1, TCF7L2, VKORC1, ZC3HC1

Category: Coronary heart disease